MIR625 (microRNA 625)
Signalling relations curated in SPIKE. Organism: Homo sapiens.

- Downstream: MIR625 inhibits (-) NTRK3. Luciferase activity assay [Muinos-Gimeno 2009, PMID 19370765]